FBXO31 is ubiquitinated and degraded by the APC/C complex (Human).
GO-CAM causal activity model. Organism: Homo sapiens.
Gene products: AKT1, ANAPC11, CDC20, FBXO31

Steps, upstream to downstream:
1. protein serine/threonine kinase activity, enabled by AKT1 [PMID 29343641]
   input: FBXO31 [PMID 29343641]
   part of: positive regulation of anaphase-promoting complex-dependent catabolic process [PMID 29343641]
   provides input for step 2 (CDC20 ubiquitin-like ligase-substrate adaptor activity) [PMID 29343641]

2. ubiquitin-like ligase-substrate adaptor activity, enabled by CDC20 [PMID 29343641]
   input: FBXO31 [PMID 29343641]
   part of: anaphase-promoting complex-dependent catabolic process [PMID 29343641]
   directly positively regulates (+) step 3 (ANAPC11 ubiquitin protein ligase activity) [PMID 29343641]

3. ubiquitin protein ligase activity, enabled by ANAPC11 [PMID 18485873]
   input: FBXO31 [PMID 18485873]
   part of: anaphase-promoting complex-dependent catabolic process [PMID 18485873]
   directly negatively regulates (-) step 4 (FBXO31 ubiquitin-like ligase-substrate adaptor activity) [PMID 18485873]

4. ubiquitin-like ligase-substrate adaptor activity, enabled by FBXO31 [PMID 39880951]
   part of: SCF-dependent proteasomal ubiquitin-dependent protein catabolic process [PMID 39880951]